Curated chemical-gene interactions, Comparative Toxicogenomics Database (part 1 of 5)
Organism: Rattus norvegicus

The compound results in decreased expression of protein:
- Chuk, Nfkb1, Prkca, Prkcb, Prkce, Prkcg, Prkci (PMID 16547843)
- Bcl2l1, Hmox1, Nfe2l2, Nqo1, Sqstm1 (PMID 29630945)
- Cyp11a1, Dld, Prkaca, Star (PMID 25981801)
- Bcl2, Gsta4, Slc2a1 (PMID 22129743)
- Cldn5, Tjp1, Tjp2 (PMID 20970449)
- Ctnnb1, Runx2 (PMID 23086611)
- Egfr, Met (PMID 17298174)
- Ezh2, Notch2 (PMID 29301062)
- Itpr1, Map2k1 (PMID 24960059)
- Sirt1, Syn1 (PMID 37244597)
- Slc5a5, Tshr (PMID 33223335)
- Sod1, Sod2 (PMID 22056337)
- Alad (PMID 15452883)
- Bdnf (PMID 22345308)
- Ccnd1 (PMID 20020935)
- Gad1 (PMID 15149801)
- Gria2 (PMID 23719929)
- Grm5 (PMID 19747533)
- Marveld2 (PMID 25975750)
- Ncam1 (PMID 21182862)
- Ocln (PMID 17234227)
- Pou4f1 (PMID 16384672)
- Slc1a2 (PMID 15955607)

The compound results in increased expression of mRNA:
- Mir204, Mir211, Mir34b, Mir34c, Mir448, Mir449a (PMID 24960059)
- Lrrk2, Pink1, Prkn, Snca (PMID 34816377)
- Egr1, Fos, Jun (PMID 10693946)
- Fabp4, Pparg (PMID 23086611)
- Fto, Mettl3 (PMID 37269892)
- Itpr1, Itpr2 (PMID 25921245)
- Nox1, Nox4 (PMID 25596430)
- Casp12 (PMID 24791885)
- Casp3 (PMID 32246071)
- Ccl2 (PMID 17715263)
- Ep300 (PMID 24291742)
- Hdac2 (PMID 29301062)
- Mir203 (PMID 25975750)
- Mmp2 (PMID 18836702)
- Pou2f2 (PMID 17093203)
- Ptgs2 (PMID 25193092)
- Slc1a3 (PMID 15955607)
- Sod1 (PMID 23578882)

The compound results in increased expression of protein:
- Bax, Il1b, Tnf (PMID 22129743)
- Cybb, Sod2, Sod3 (PMID 25596430)
- Fto, Mettl3 (PMID 37269892)
- Glul, Slc1a3 (PMID 15955607)
- Htt, Ngfr (PMID 22345308)
- Il18, Nlrp3 (PMID 37244597)
- Itpr1, Itpr2 (PMID 25921245)
- Nos2, Nos3 (PMID 10523326)
- Slc1a1, Slc6a1 (PMID 15149801)
- Atp1a1 (PMID 21364929)
- Ddit3 (PMID 20020935)
- Edn3 (PMID 15915659)
- Hdac2 (PMID 29301062)
- Hspa5 (PMID 19161237)
- Pou2f2 (PMID 17093203)
- Ptgs2 (PMID 25193092)
- Sost (PMID 23086611)
- Tp53 (PMID 29630945)

The compound results in decreased expression of mRNA:
- Bcl2, Itpr1, Map2k1, Mir494 (PMID 24960059)
- Bglap, Ctnnb1, Runx2 (PMID 23086611)
- Bdnf (PMID 22345308)
- Grm5 (PMID 19747533)
- Notch2 (PMID 29301062)
- Nqo1 (PMID 23631153)
- Ocln (PMID 17234227)
- Pou4f1 (PMID 16384672)
- Slc1a2 (PMID 15955607)
- Sod1 (PMID 34816377)

The compound results in increased activity of protein:
- Egr1, Prkcd, Prkce (PMID 10693946)
- Ace (PMID 21364929)
- Casp1 (PMID 37244597)
- Casp3 (PMID 16781745)
- Cat (PMID 21402136)
- Fyn (PMID 17298174)
- Pou2f2 (PMID 17093203)
- Ppp2ca (PMID 22387731)

The compound results in decreased activity of protein:
- Ggt1, Lap3, Lct (PMID 16092086)
- Ache (PMID 15266904)
- Agt (PMID 11369112)
- Alad (PMID 21034764)
- Amy1 (PMID 16510233)
- Cyp7a1 (PMID 1175606)
- Gls (PMID 15149801)
- Gsr (PMID 22001170)

The compound results in decreased phosphorylation of protein:
- Htt, Syn1 (PMID 22345308)
- Mapk1, Mapk3 (PMID 22129743)
- Akt1 (PMID 37269892)
- Ptk2 (PMID 18215454)

The compound results in increased phosphorylation of protein:
- Mapk1, Mapk3 (PMID 25596430)
- Akt1 (PMID 22129743)
- Cbl (PMID 17298174)
- Nos3 (PMID 21364929)

The compound affects the expression of mRNA:
- Ahr, Cyp1a1, Cyp1a2 (PMID 23631153)
- Hspa5 (PMID 15111246)

The compound affects the expression of:
- Cyp7a1, Hmgcr, Ldlr (PMID 22001170)

The compound results in increased localization of protein:
- App, Ldlr (PMID 20488202)

The compound results in increased cleavage of protein:
- Casp1, Il18 (PMID 37244597)

The compound affects the phosphorylation of protein:
- Csnk1e (PMID 22387731)
- Mapt (PMID 22342405)

The compound affects the localization of protein:
- Grin1 (PMID 21192972)
- Hspa5 (PMID 24431214)

The compound affects the activity of protein:
- Anxa1 (PMID 20655937)

The compound affects the abundance of mRNA:
- App (PMID 16230335)

The compound affects the abundance of protein:
- App (PMID 16230335)

The compound results in increased expression of protein alternative form:
- App (PMID 25288670)

The compound results in decreased expression of protein alternative form:
- Ncam1 (PMID 21182862)

Interactions in context:
- [Aluminum co-treated with the compound co-treated with Mercury co-treated with Manganese co-treated with Selenium co-treated with Zinc] results in increased activity of ACHE protein (PMID 37415728)
- [Aluminum co-treated with the compound co-treated with Mercury co-treated with Manganese co-treated with Selenium] results in increased activity of ACHE protein (PMID 37415728)
- [Aluminum co-treated with the compound co-treated with Mercury co-treated with Manganese] results in increased activity of ACHE protein (PMID 37415728)
- Aluminum promotes the reaction [the compound results in decreased activity of ACHE protein] (PMID 15266904)
- [lead acetate results in increased abundance of the compound] which results in decreased activity of ACHE protein (PMID 35398025)
- [lead acetate results in increased abundance of the compound] which results in increased activity of ACHE protein (PMID 35307918)
- [lead acetate results in increased abundance of the compound] which results in increased expression of ACSL4 mRNA (PMID 39276841)
- [lead acetate results in increased abundance of the compound] which results in decreased expression of AIFM2 mRNA (PMID 39276841)
- [lead acetate results in increased abundance of the compound] which results in decreased expression of AKR1C1 mRNA (PMID 39276841)
- [lead acetate results in increased abundance of the compound] which results in increased expression of AKR1C2 mRNA (PMID 39276841)
- [lead acetate results in increased abundance of the compound] which results in decreased expression of AKT1 mRNA (PMID 36652739)
- [lead acetate results in increased abundance of the compound] which results in decreased expression of AKT1 protein (PMID 36652739)
- Plant Extracts inhibits the reaction [the compound results in increased phosphorylation of AKT1 protein] (PMID 22129743)
- [Arsenic co-treated with the compound co-treated with Cadmium] results in decreased activity of ALAD protein (PMID 21034764)
- [Arsenic co-treated with the compound] results in decreased activity of ALAD protein (PMID 21034764, 22354675)
- [Disulfiram co-treated with the compound] results in decreased activity of ALAD protein (PMID 2748540)
- Gallic Acid inhibits the reaction [the compound results in decreased activity of ALAD protein] (PMID 21402136)
- [the compound co-treated with Cadmium] results in decreased activity of ALAD protein (PMID 21034764)
- [the compound co-treated with Cadmium co-treated with Mercury co-treated with Arsenic] results in decreased expression of ALB protein (PMID 37676925)
- [Selenium co-treated with Zinc] inhibits the reaction [[the compound co-treated with Cadmium co-treated with Mercury co-treated with Arsenic] results in decreased expression of ALB protein] (PMID 37676925)
- Selenium inhibits the reaction [[the compound co-treated with Cadmium co-treated with Mercury co-treated with Arsenic] results in decreased expression of ALB protein] (PMID 37676925)
- [Zinc co-treated with Copper co-treated with Manganese co-treated with Potassium Dichromate co-treated with Nickel co-treated with Cadmium co-treated with the compound co-treated with Mercury] affects the expression of ALB protein (PMID 30090589)
- Zinc inhibits the reaction [[the compound co-treated with Cadmium co-treated with Mercury co-treated with Arsenic] results in decreased expression of ALB protein] (PMID 37676925)
- Cyanamide affects the reaction [[lead acetate results in increased abundance of the compound] affects the reaction [Ethanol affects the expression of ALDH2 protein]] (PMID 31550440)
- Cyanamide affects the reaction [[lead acetate results in increased abundance of the compound] which affects the expression of ALDH2 protein] (PMID 31550440)
- [lead acetate results in increased abundance of the compound] affects the reaction [Ethanol affects the expression of ALDH2 protein] (PMID 31550440)
- [lead acetate results in increased abundance of the compound] which affects the expression of ALDH2 protein (PMID 31550440)
- [lead acetate results in increased abundance of the compound] which results in increased expression of ALOX15 mRNA (PMID 39276841)
- [lead acetate results in increased abundance of the compound] which results in increased expression of ALOX5 mRNA (PMID 39276841)
- the compound affects the reaction [[Magnesium co-treated with Adenosine Triphosphate] affects the activity of ANXA1 protein] (PMID 20655937)
- [Arsenic co-treated with Cadmium co-treated with the compound] promotes the reaction [BACE1 protein results in increased metabolism of APP protein] (PMID 25288670)
- [Arsenic co-treated with Cadmium co-treated with the compound] promotes the reaction [PSEN1 protein results in increased metabolism of APP protein] (PMID 25288670)
- [Arsenic co-treated with Cadmium co-treated with the compound] results in increased expression of APP protein alternative form (PMID 25288670)
- Arsenic promotes the reaction [the compound results in increased expression of APP protein alternative form] (PMID 25288670)
- the compound affects the reaction [APP protein binds to APP protein] (PMID 16230335)
- PRKCD protein promotes the reaction [the compound results in increased localization of APP protein] (PMID 20488202)
- rottlerin inhibits the reaction [PRKCD protein promotes the reaction [the compound results in increased localization of APP protein]] (PMID 20488202)
- asarone inhibits the reaction [[lead acetate results in increased abundance of the compound] which results in decreased expression of ARC mRNA] (PMID 27936013)
- asarone inhibits the reaction [[lead acetate results in increased abundance of the compound] which results in decreased expression of ARC protein] (PMID 27936013)
- [lead acetate results in increased abundance of the compound] which results in decreased expression of ARC mRNA (PMID 27936013, 39947421)
- [lead acetate results in increased abundance of the compound] which results in decreased expression of ARC protein (PMID 27936013, 39947421)
- [lead acetate results in increased abundance of the compound] which results in increased expression of ATG5 mRNA (PMID 36652739)
- [lead acetate results in increased abundance of the compound] which results in increased expression of ATG5 protein (PMID 36652739)
- [lead acetate results in increased abundance of the compound] which results in increased expression of ATG7 mRNA (PMID 39276841)
- [lead acetate results in increased abundance of the compound] which results in increased expression of ATM mRNA (PMID 39276841)
- [lead acetate results in increased abundance of the compound] which results in increased expression of ATP6V1G2 mRNA (PMID 36642386)
- [lead acetate results in increased abundance of the compound] which results in increased expression of BACH1 mRNA (PMID 39276841)
- Grape Seed Proanthocyanidins inhibits the reaction [the compound results in increased expression of BAX protein] (PMID 29630945)
- [[lead acetate results in increased abundance of the compound] which co-treated with Carbenoxolone] results in increased expression of BAX protein (PMID 33242459)
- [lead acetate results in increased abundance of the compound] which results in increased expression of BAX protein (PMID 33242459, 36925031)
- Plant Extracts inhibits the reaction [the compound results in increased expression of BAX protein] (PMID 22129743)
- Ro 31-8220 promotes the reaction [[lead acetate results in increased abundance of the compound] which results in increased expression of BAX protein] (PMID 36925031)
- Tetradecanoylphorbol Acetate inhibits the reaction [[lead acetate results in increased abundance of the compound] which results in increased expression of BAX protein] (PMID 36925031)
- Grape Seed Proanthocyanidins inhibits the reaction [the compound results in decreased expression of BCL2 protein] (PMID 29630945)
- [[lead acetate results in increased abundance of the compound] which co-treated with Carbenoxolone] results in decreased expression of BCL2 protein (PMID 33242459)
- [lead acetate results in increased abundance of the compound] which results in decreased expression of BCL2 protein (PMID 33242459, 36925031)
- [the compound co-treated with Manganese co-treated with Cadmium co-treated with Arsenic] results in decreased expression of BCL2 mRNA (PMID 32246071)
- Plant Extracts inhibits the reaction [the compound results in decreased expression of BCL2 protein] (PMID 22129743)
- Ro 31-8220 promotes the reaction [[lead acetate results in increased abundance of the compound] which results in decreased expression of BCL2 protein] (PMID 36925031)
- [Streptozocin co-treated with the compound co-treated with Manganese co-treated with Cadmium co-treated with Arsenic] results in decreased expression of BCL2 mRNA (PMID 32246071)
- [Streptozocin co-treated with the compound] results in decreased expression of BCL2 mRNA (PMID 32246071)
- Tetradecanoylphorbol Acetate inhibits the reaction [[lead acetate results in increased abundance of the compound] which results in decreased expression of BCL2 protein] (PMID 36925031)
- Grape Seed Proanthocyanidins inhibits the reaction [the compound results in decreased expression of BCL2L1 protein] (PMID 29630945)
- BDNF protein inhibits the reaction [the compound results in decreased expression of GRIA2 protein] (PMID 23719929)
- [lead acetate results in increased abundance of the compound] which results in decreased cleavage of BDNF protein (PMID 33978298)
- [lead acetate results in increased abundance of the compound] which results in decreased expression of BDNF mRNA (PMID 33978298)
- [the compound results in decreased expression of BDNF protein] which results in decreased phosphorylation of and results in decreased expression of MECP2 protein (PMID 22345308)
- Resveratrol inhibits the reaction [[lead acetate results in increased abundance of the compound] which results in decreased cleavage of BDNF protein] (PMID 33978298)
- Resveratrol inhibits the reaction [[lead acetate results in increased abundance of the compound] which results in decreased expression of BDNF mRNA] (PMID 33978298)
- bafilomycin A1 promotes the reaction [[lead acetate results in increased abundance of the compound] which results in increased expression of BECN1 protein] (PMID 33242459)
- [lead acetate results in increased abundance of the compound] which results in increased expression of BECN1 mRNA (PMID 36652739)
- [lead acetate results in increased abundance of the compound] which results in increased expression of BECN1 protein (PMID 33242459, 36652739)
- [lead acetate results in increased abundance of the compound] which results in increased expression of BID mRNA (PMID 36642386)
- [lead acetate results in increased abundance of the compound] which results in decreased expression of BMAL1 mRNA (PMID 36642386)
- [lead acetate results in increased abundance of the compound] which results in increased expression of BRD4 mRNA (PMID 39276841)
- Ascorbic Acid inhibits the reaction [[lead acetate results in increased abundance of the compound] which results in decreased expression of CALB2 protein] (PMID 31708536)
- [lead acetate results in increased abundance of the compound] which results in decreased expression of CALB2 protein (PMID 31708536)
- [lead acetate results in increased abundance of the compound] which results in increased expression of and results in decreased phosphorylation of CAMK2A protein (PMID 30905827)
- [lead acetate results in increased abundance of the compound] which results in decreased expression of CAMK2D mRNA (PMID 33080273)
- [the compound co-treated with Dietary Fats] results in increased cleavage of CASP1 protein (PMID 37244597)
- the compound promotes the reaction [Dietary Fats results in increased cleavage of CASP1 protein] (PMID 37244597)
- the compound promotes the reaction [Palmitic Acid results in increased activity of CASP1 protein] (PMID 37244597)
- Palmitic Acid promotes the reaction [the compound results in increased activity of CASP1 protein] (PMID 37244597)
- SRT1720 inhibits the reaction [the compound promotes the reaction [Palmitic Acid results in increased activity of CASP1 protein]] (PMID 37244597)
- SRT1720 inhibits the reaction [Palmitic Acid promotes the reaction [the compound results in increased activity of CASP1 protein]] (PMID 37244597)
- Acetylcysteine inhibits the reaction [the compound results in increased expression of CASP3 mRNA] (PMID 34816377)
- [Aluminum co-treated with the compound co-treated with Mercury co-treated with Manganese] results in increased expression of CASP3 protein (PMID 37415728)
- Carbenoxolone promotes the reaction [[lead acetate results in increased abundance of the compound] which results in increased cleavage of CASP3 protein] (PMID 33242459)
- [lead acetate results in increased abundance of the compound] which results in increased cleavage of CASP3 protein (PMID 33242459)
- [lead acetate results in increased abundance of the compound] which results in increased expression of CASP3 protein (PMID 33978298)
- [the compound co-treated with Cadmium co-treated with Mercury co-treated with Arsenic] results in increased expression of CASP3 protein (PMID 37676925)
- [the compound co-treated with Manganese co-treated with Cadmium co-treated with Arsenic] results in increased expression of CASP3 mRNA (PMID 32246071)
- the compound results in increased cleavage of and results in increased activity of CASP3 protein (PMID 22129743)
- Neurotransmitter Agents promotes the reaction [the compound results in increased activity of CASP3 protein] (PMID 16781745)
- Plant Extracts inhibits the reaction [the compound results in increased cleavage of and results in increased activity of CASP3 protein] (PMID 22129743)
- Resveratrol inhibits the reaction [[lead acetate results in increased abundance of the compound] which results in increased expression of CASP3 protein] (PMID 33978298)
- [Selenium co-treated with Zinc] inhibits the reaction [[the compound co-treated with Cadmium co-treated with Mercury co-treated with Arsenic] results in increased expression of CASP3 protein] (PMID 37676925)
- Selenium inhibits the reaction [[the compound co-treated with Cadmium co-treated with Mercury co-treated with Arsenic] results in increased expression of CASP3 protein] (PMID 37676925)
- [Streptozocin co-treated with the compound co-treated with Manganese co-treated with Cadmium co-treated with Arsenic] results in increased expression of CASP3 mRNA (PMID 32246071)
- [Streptozocin co-treated with the compound] results in increased expression of CASP3 mRNA (PMID 32246071)
- Zinc inhibits the reaction [[the compound co-treated with Cadmium co-treated with Mercury co-treated with Arsenic] results in increased expression of CASP3 protein] (PMID 37676925)
- Carbenoxolone promotes the reaction [[lead acetate results in increased abundance of the compound] which results in increased cleavage of CASP9 protein] (PMID 33242459)
- [lead acetate results in increased abundance of the compound] which results in increased cleavage of CASP9 protein (PMID 33242459)
- 3-nitropropionic acid affects the reaction [[lead acetate results in increased abundance of the compound] affects the reaction [Ethanol affects the expression of CAT protein]] (PMID 31550440)
- 3-nitropropionic acid affects the reaction [[lead acetate results in increased abundance of the compound] which affects the expression of CAT protein] (PMID 31550440)
- [Aluminum co-treated with the compound co-treated with Mercury co-treated with Manganese co-treated with Selenium] results in decreased activity of CAT protein (PMID 37415728)
- [Aluminum co-treated with the compound co-treated with Mercury co-treated with Manganese co-treated with Zinc] results in decreased activity of CAT protein (PMID 37415728)
- [Aluminum co-treated with the compound co-treated with Mercury co-treated with Manganese] results in decreased activity of CAT protein (PMID 37415728)
- Amitrole affects the reaction [[lead acetate results in increased abundance of the compound] affects the reaction [Ethanol affects the expression of CAT protein]] (PMID 31550440)
- Amitrole affects the reaction [[lead acetate results in increased abundance of the compound] which affects the expression of CAT protein] (PMID 31550440)
- [Arsenic co-treated with Cadmium co-treated with the compound co-treated with Mercury co-treated with Chromium co-treated with Nickel co-treated with Manganese co-treated with Iron] results in decreased activity of CAT protein (PMID 17176674)
- [Ascorbic Acid co-treated with the compound] results in increased expression of CAT protein (PMID 22056337)
- [lead acetate results in increased abundance of the compound] affects the reaction [Ethanol affects the expression of CAT protein] (PMID 31550440)
- [lead acetate results in increased abundance of the compound] which affects the expression of CAT protein (PMID 31550440)
- [lead acetate results in increased abundance of the compound] which results in decreased activity of CAT protein (PMID 35307918, 35752206)
- [the compound co-treated with Cadmium co-treated with Mercury co-treated with Arsenic] results in decreased expression of CAT protein (PMID 37676925)
- [Selenium co-treated with Zinc] inhibits the reaction [[the compound co-treated with Cadmium co-treated with Mercury co-treated with Arsenic] results in decreased expression of CAT protein] (PMID 37676925)
- Selenium inhibits the reaction [[the compound co-treated with Cadmium co-treated with Mercury co-treated with Arsenic] results in decreased expression of CAT protein] (PMID 37676925)
- Silybin inhibits the reaction [[lead acetate results in increased abundance of the compound] which results in decreased activity of CAT protein] (PMID 35752206)
- Zinc inhibits the reaction [[the compound co-treated with Cadmium co-treated with Mercury co-treated with Arsenic] results in decreased expression of CAT protein] (PMID 37676925)
- CBL protein affects the reaction [the compound results in decreased expression of PDGFRA protein] (PMID 17298174)
- [lead acetate results in increased abundance of the compound] which results in increased expression of CBS mRNA (PMID 39276841)
- 2-(4-morpholinyl)-8-phenyl-4H-1-benzopyran-4-one inhibits the reaction [[lead acetate results in increased abundance of the compound] which results in increased expression of CCND1 protein] (PMID 18353414)
- [lead acetate results in increased abundance of the compound] which results in increased expression of CCND1 protein (PMID 18353414)
- Wortmannin inhibits the reaction [[lead acetate results in increased abundance of the compound] which results in increased expression of CCND1 protein] (PMID 18353414)
- [lead acetate results in increased abundance of the compound] which results in decreased expression of CD44 mRNA (PMID 36642386)
- [lead acetate results in increased abundance of the compound] which results in increased expression of CD63 protein (PMID 36840722)
- [lead acetate results in increased abundance of the compound] which results in decreased expression of CDKN1A protein (PMID 34350654)
- [lead acetate results in increased abundance of the compound] which results in increased expression of CDKN1A mRNA (PMID 39276841)
- [lead acetate results in increased abundance of the compound] which results in increased expression of CHAC1 mRNA (PMID 39276841)
- [lead acetate results in increased abundance of the compound] which results in increased expression of CHMP5 mRNA (PMID 39276841)
- [malaoxon co-treated with the compound] results in decreased expression of CLDN5 protein (PMID 20970449)
- [Malathion co-treated with the compound] results in decreased expression of CLDN5 protein (PMID 20970449)
- [lead acetate results in increased abundance of the compound] which results in increased expression of COX1 mRNA (PMID 39276841)
- [lead acetate results in increased abundance of the compound] which results in increased expression of CP mRNA (PMID 39276841)
- [lead acetate results in increased abundance of the compound] which results in decreased expression of CREB1 mRNA (PMID 33978298)
- [lead acetate results in increased abundance of the compound] which results in decreased phosphorylation of CREB1 protein (PMID 30905827, 33978298)
- Resveratrol inhibits the reaction [[lead acetate results in increased abundance of the compound] which results in decreased expression of CREB1 mRNA] (PMID 33978298)
- Resveratrol inhibits the reaction [[lead acetate results in increased abundance of the compound] which results in decreased phosphorylation of CREB1 protein] (PMID 33978298)
- the compound results in decreased expression of and results in increased methylation of CREB3L2 mRNA (PMID 37269892)
- [lead acetate results in increased abundance of the compound] which results in increased expression of CTSB mRNA (PMID 39276841)
- puerarin affects the reaction [the compound affects the expression of CYP7A1] (PMID 22001170)
- [lead acetate results in increased abundance of the compound] which results in increased expression of DUSP1 mRNA (PMID 36642386)
- EZH2 protein inhibits the reaction [the compound results in increased expression of HDAC2 mRNA] (PMID 29301062)
- EZH2 protein inhibits the reaction [the compound results in increased expression of HDAC2 protein] (PMID 29301062)
- 1-(5-Isoquinolinesulfonyl)-2-Methylpiperazine inhibits the reaction [the compound results in increased expression of FOS mRNA] (PMID 10693946)
- the compound inhibits the reaction [HSPA5 protein binds to FOS enhancer] (PMID 15111246)
- Phorbol 12,13-Dibutyrate inhibits the reaction [the compound results in increased expression of FOS mRNA] (PMID 10693946)
- Deferoxamine inhibits the reaction [[lead acetate results in increased abundance of the compound] which results in increased expression of FTH1 mRNA] (PMID 39276841)
- Deferoxamine inhibits the reaction [[lead acetate results in increased abundance of the compound] which results in increased expression of FTH1 protein] (PMID 39276841)
- ferrostatin-1 promotes the reaction [[lead acetate results in increased abundance of the compound] which results in increased expression of FTH1 mRNA] (PMID 39276841)
- [lead acetate results in increased abundance of the compound] which results in increased expression of FTH1 mRNA (PMID 39276841)
- [lead acetate results in increased abundance of the compound] which results in increased expression of FTH1 protein (PMID 39276841)
- [lead acetate results in increased abundance of the compound] which results in increased expression of FXN mRNA (PMID 39276841)
- FYN protein affects the reaction [the compound results in decreased expression of PDGFRA protein] (PMID 17298174)
- [lead acetate results in increased abundance of the compound] which results in increased expression of GAD2 protein (PMID 31785328)
- [lead acetate results in increased abundance of the compound] which results in increased expression of GCLC mRNA (PMID 39276841)
- [lead acetate results in increased abundance of the compound] which results in increased expression of GCLM mRNA (PMID 39276841)
- [Zinc co-treated with Copper co-treated with Manganese co-treated with Potassium Dichromate co-treated with Nickel co-treated with Cadmium co-treated with the compound co-treated with Mercury] affects the expression of GGT1 protein (PMID 30090589)
- 3-methyladenine inhibits the reaction [[lead acetate results in increased abundance of the compound] which results in decreased expression of GJA1 protein] (PMID 33242459)
- [lead acetate results in increased abundance of the compound] which results in decreased expression of and affects the localization of GJA1 protein (PMID 33242459)

Compound: Lead (MeSH D007854)
